# 3-phosphoshikimate 1-carboxyvinyltransferase (gene AROA, UniProt Q2NH05, HMDBP14207); also called 5-enolpyruvylshikimate-3-phosphate synthase, EPSP synthase, EPSPS

Organism: Methanosphaera stadtmanae DSM 3091
EC: 2.5.1.19
Specific function: Catalyzes the transfer of the enolpyruvyl moiety of phosphoenolpyruvate (PEP) to the 5-hydroxyl of shikimate-3-phosphate (S3P) to produce enolpyruvyl shikimate-3-phosphate and inorganic phosphate.
Domains: EPSP_synthase (PF00275)

## Associated metabolites
Shikimate-3-phosphate

## Pathways
Biosynthesis of amino acids (map01230); Biosynthesis of secondary metabolites (map01110); chorismate biosynthesis; Phenylalanine, tyrosine and tryptophan biosynthesis (map00400)

## Gene Ontology
Biological process: aromatic amino acid family biosynthetic process; chorismate biosynthetic process; cellular amino acid biosynthetic process
Cellular component: cytoplasm
Molecular function: 3-phosphoshikimate 1-carboxyvinyltransferase activity

## References
PMID 16385054